Relations of Homo sapiens DEFA3 in Comparative Toxicogenomics Database, through Pathway Commons

DEFA3 is affected by Arsenic Trioxide [PMID 15894607]; FREE Fe [PMID 20368581]; Iron [PMID 20368581]; aflatoxin B1 [PMID 27153756]; all-trans-retinoic acid [PMID 15894607, 16019513, 17218384, 33167477]; benzo[a]pyrene [PMID 27901495]; beta-naphthoflavone [PMID 19737606]; bis(2-ethylhexyl) phthalate [PMID 28412506]; disodium selenite [PMID 18175754]; mifepristone [PMID 17701593]; progesterone [PMID 17701593]; valproic acid [PMID 29154799].